Organism: Hyphomonas neptunium (strain ATCC 15444)

Sub-pathway: O-acetyl-L-homoserine from L-homoserine
Step 1 of 1: Homoserine O-acetyltransferase, gene metAA (HNE_3283), UniProt Q0BX37, EC 2.3.1.31
  L-homoserine + acetyl-CoA = O-acetyl-L-homoserine + CoA [RHEA:13701] PMID:28581482
  Location: Cytoplasm
  Function: Transfers an acetyl group from acetyl-CoA to L-homoserine, forming acetyl-L-homoserine.
  Evidence for the pathway: by sequence model

Pathway: L-methionine biosynthesis via de novo pathway (amino-acid biosynthesis) in Hyphomonas neptunium (strain ATCC 15444).
